YTHDF3: innate immunity interactions
Curated in InnateDB. Organism: Homo sapiens.

BMI1 interacts with YTHDF3 (physical association). coimmunoprecipitation, epithelial cell, prostate gland, PMID 24457600; affinity chromatography technology, PMID 24457600